A compound

Properties:
* Formula: C21H25NO4
* Exact mass: 355.1784
* Mol weight: 355.43

Reactions:
* S-Adenosyl-L-methionine + Isocorypalmine <=> S-Adenosyl-L-homocysteine + this compound (R04077, EC 2.1.1.89)
* this compound + 2 Oxygen + H+ <=> Palmatine + 2 Hydrogen peroxide (R08795, EC 1.3.3.8)

Pathways:
* Isoquinoline alkaloid biosynthesis (map00950)
* Biosynthesis of secondary metabolites (map01110)

Classification:
* Phytochemical compounds > Alkaloids > Alkaloids derived from tyrosine > Isoquinoline alkaloids

This compound is Tetrahydropalmatine.
KEGG compound C02890
Also called: (S)-Tetrahydropalmatine

Cross-references:
* CAS: 483-14-7
* PubChem: 5820
* ChEBI: 16563
* KNApSAcK: C00025252
* J-GLOBAL: J31.846I
